The Putative Ca2+ Uniporter (GC1qR) Family (TC 9.B.103)

Transporter Classification Database family. Class 9: Incompletely Characterized Transport Systems; subclass 9.B: Putative transport proteins.

Complement component 1Q subcomponent-binding protein (gC1qR) is a known mitochondrial protein that may be involved in Ca2+ transport and contribute to the structure of the permeability transition pore (Starkov, 2010).